Organism: Homo sapiens
Source: CORUM
Cell line: HEK293 cells
Purification: coimmunoprecipitation; fluorescence microscopy
Reference: PMID 18790802

Subunits (2):
- SETMAR (SET and mariner transposase domain methyltransferase): Histone-lysine N-methyltransferase SETMAR
- TOP2A (DNA topoisomerase II alpha): DNA topoisomerase 2-alpha

Complex: SETMAR-TOP2A complex
SETMAR (Metnase) enhances topoisomerase 2A (TOP2A) decatenation, and this activity is repressed by automethylation.
Functions: nucleus; positive regulation of DNA topoisomerase (ATP-hydrolyzing) activity
